EC 2.4.2.10: orotate phosphoribosyltransferase (BRENDA) (part 1 of 3)
Reaction: orotidine 5'-phosphate + diphosphate = Orotate + 5-phospho-alpha-D-ribose 1-diphosphate
Class: Transferases > Glycosyltransferases > Pentosyltransferases
Synonyms: More, OMP synthase, OPRT, OPRTase, orotate phosphoribosyl pyrophosphate transferase, orotate phosphoribosyl transferase, orotate phosphoribosyltransferase, orotate PRTase, orotic acid phosphoribosyltransferase, orotidine 5'-monophosphate pyrophosphorylase, orotidine 5'-phosphate pyrophosphorylase, orotidine monophosphate pyrophosphorylase, orotidine phosphoribosyltransferase, orotidine-5'-phosphate pyrophosphorylase, orotidylate phosphoribosyltransferase, orotidylate pyrophosphorylase, orotidylic acid phosphorylase, orotidylic acid pyrophosphorylase, orotidylic phosphorylase, orotidylic pyrophosphorylase, phosphoribosyltransferase, orotate, Pyr5, type I phosphoribosyltransferase, ura5
BRENDA pathways: pyrimidine metabolism
KEGG pathways: Drug metabolism - other enzymes; Pyrimidine metabolism
MetaCyc pathways: UMP biosynthesis I; UMP biosynthesis II; UMP biosynthesis III; pyrimidine nucleobases salvage I

Floyd, E.E.; Jones, M.E. Isolation and characterization of the orotidine 5'-monophosphate decarboxylase domain of the multifunctional protein uridine 5'-monophosphate synthase (1985), J. Biol. Chem., 260, 9443-9451.
Organisms: Mus musculus
Substrates and products: enzyme from mammals is a bifunctional polypeptide, it also catalyzes the reaction listed as EC 4.1.1.23
Source tissue: Ehrlich ascites carcinoma cell
Subunits: x * 51500, SDS-PAGE, sedimentation studies reveal monomer or dimer, enzyme activity and orotidine 5'-monophosphate decarboxylating activity on a single polypeptide
Molecular weight: 51500 Da (x * 51500, SDS-PAGE, sedimentation studies reveal monomer or dimer, enzyme activity and orotidine 5-monophosphate decarboxylating activity on a single polypeptide)
Names used: enzyme from mammals is a bifunctional polypeptide, it also catalyzes the reaction listed as EC 4.1.1.23

Yablonski, M.J.; Pasek, D.A.; Han, B.D.; Jones, M.E.; Traut, T.W. Intrinsic activity and stability of bifunctional human UMP synthase and its two separate catalytic domains, orotate phosphoribosyltransferase and orotidine-5'-phosphate decarboxylase (1996), J. Biol. Chem., 271, 10704-10708.
Organisms: Homo sapiens
Variants: mutational separation of catalytic activity of enzyme and EC4.1.1.23 activity results in active but unstable proteins

Jones, M.E.; Kavipurapu, P.R.; Traut, T.W. Orotate phosphoribosyltransferase: orotidylate decarboxylase (Ehrlich ascites cell) (1978), Methods Enzymol., 51, 155-167.
Organisms: Mus musculus
Substrates and products: orotate + 5-phospho-alpha-D-ribose 1-diphosphate -> orotidine 5'-phosphate + diphosphate (product: i.e. orotidylate or OMP)
Metals and ions: Mg2+ (requirement); Mg2+ (Km-value: 3 mM)
Inhibitors (-): 5-Bromouracil; 5-Chlorouracil; 5-Fluoroorotate (at 0.05 M); adenine; adenosine; ADP; allopurinol; AMP; ATP; Azauracil; Azauridine; Barbituric acid; cytosine; dihydroorotate (10 mM); diphosphate; dUMP; GMP; IMP; not inhibitory: CMP, TMP, 6-aza-UMP or 5-bromo-UMP; Orotidine (10 mM); Oxipurinol; phosphate; ribose 5-phosphate (not inhibitory); UDP; UMP (1 mM, not 0.1 mM); Uracil; uridine; UTP
KM: principles of assay; 0.002 mM for Orotate; 0.016 mM for 5-phospho-alpha-D-ribose 1-diphosphate
Specific activity: 0.115 µmol/min/mg
Source tissue: Ehrlich ascites carcinoma cell
pH optimum: 7-7.5 (preferred buffer: Tris-HCl, when substrates are non-saturating, phosphate buffer, when substrate are saturating, not: maleate, imidazole, N-tris[hydroxymethyl] methyl-2-aminoethane-sulfonic acid (i.e. TES) or 3-[N-morpholino]-2-hydroxypropanesulfonic acid (i.e. MOPS) buffer)
Temperature optimum: 37 °C (assay at)
pH stability: 4-9 (stable)
Stability: 5 mM Mg2+, 1 mM phosphoribose diphosphate and 2 mM DTT stabilize dilute enzyme solutions; dialysis against phosphate buffer, pH 7 or 7.5, unstable to, 2 mM DTT protect; dilution inactivates; phosphate, 0.3 M and above, stabilizes; proteins, e.g. albumin, do not stabilize dilute enzyme solutions
Storage: -60°C to-20°C, crude enzyme or ammonium sulfate preparation, 2 years; frozen, partially purified enzyme in phosphate buffer, pH 7 or 7.5, 2 months
Names used: constitutes together with orotidylate decarboxylase (EC 4.1.1.23) UMP-synthase, former complex U or multienzyme pyr-5,6

McClard, R.W.; Black, M.J.; Livingstone, L.R.; Jones, M.E. Isolation and initial characterization of the single polypeptide that synthesizes uridine 5-monophosphate from orotate in Ehrlich ascites carcinoma. Purification by tandem affinity chromatography of uridine-5-monophosphate synthase (1980), Biochemistry, 19, 4699-4706.
Organisms: Mus musculus
Substrates and products: enzyme from mammals is a bifunctional polypeptide, it also catalyzes the reaction listed as EC 4.1.1.23; orotate + 5-phospho-alpha-D-ribose 1-diphosphate -> orotidine 5'-phosphate + diphosphate
Specific activity: 0.69 µmol/min/mg
Source tissue: Ehrlich ascites carcinoma cell
Subunits: monomer (1 * 51500, SDS-PAGE, enzyme activity and orotidine 5'-monophosphate decarboxylating activity on a single polypeptide)
Molecular weight: 50000 Da (sucrose density gradient centrifugation); 51500 Da (1 * 51500, SDS-PAGE, enzyme activity and orotidine 5-monophosphate decarboxylating activity on a single polypeptide)
pH optimum: 2 isozymes: pI: 5.65 (minor form), pI: 5.85 (major form)
Temperature optimum: 37 °C (assay at)
Stability: 0.05 mM UMP and 1% polyethyleneglycol stabilize during final stage of purification
Storage: -20°C, concentrated enzyme solution, at least 4 months
Purification: partial, rapid tandem affinity column method
Names used: enzyme from mammals is a bifunctional polypeptide, it also catalyzes the reaction listed as EC 4.1.1.23

Bhatia, M.B.; Grubmeyer, C. The role of divalent magnesium in activating the reaction catalyzed by orotate phosphoribosyltransferase (1993), Arch. Biochem. Biophys., 303, 321-325.
Organisms: Salmonella enterica subsp. enterica serovar Typhimurium
Substrates and products: orotate + 5-phospho-alpha-D-ribose 1-diphosphate -> orotidine 5'-phosphate + diphosphate; orotate methylester + phosphoribose diphosphate -> diphosphate + orotidine 4-methylester; uracil + phosphoribose diphosphate -> diphosphate + uridine
Metals and ions: Mg2+ (requirement); Mg2+ (mechanism); Mg2+ (no orotate-Mg-complex formation, weak Mg-enzyme-complex); Mg2+ (best with 2 mM); Mn2+ (can replace Mg2+); Mn2+ (activation); Mn2+ (mechanism)
KM: 0.027-0.0275 mM for Orotate; 0.044 mM for 5-phospho-alpha-D-ribose 1-diphosphate; 0.19 mM for Orotate methylester; 2.63 mM for Uracil

Yoshimoto, A.; Amaya, T.; Kobayashi, K.; Tomita, K. Orotate phosphoribosyltransferase (yeast) (1978), Methods Enzymol., 51, 69-74.
Organisms: Saccharomyces cerevisiae
Substrates and products: orotate + 5-phospho-alpha-D-ribose 1-diphosphate <=> orotidine 5'-phosphate + diphosphate
Inhibitors (-): EDTA (5 mM, complete inhibition); orotidylate
Ki: 0.0063 mM for orotydilate (plus 5-phospho-alpha-D-ribose 1-diphosphate); 0.0083 mM for orotydilate (plus orotate)
KM: principles of assay; 0.008-0.0083 mM for orotidine 5'-phosphate; 0.03-0.035 mM for Orotate; 0.062 mM for 5-phospho-alpha-D-ribose 1-diphosphate; 0.22-0.25 mM for diphosphate
Specific activity: 81.6 µmol/min/mg
Molecular weight: 39000 Da (gel filtration)
pH optimum: 8.5-9
Temperature optimum: 25 °C (assay at)
pH stability: 7.5-9.5 (at least 6 months stable, -20°C)
Storage: -20°C, pH 7.5-9.5, at least 6 months; 4°C, gradual loss of activity at pH 7.5-9.5

Victor, J.; Leo-Mensah, A.; Sloan, D.L. Divalent metal ion activation of the yeast orotate phosphoribosyltransferase catalyzed reaction (1979), Biochemistry, 18, 3597-3604.
Organisms: Saccharomyces cerevisiae
Protein: Budweiser brand
Reaction and mechanism: orotidine 5'-phosphate + diphosphate = orotate + 5-phospho-alpha-D-ribose 1-diphosphate (mechanism)
Substrates and products: orotate + 5-phospho-alpha-D-ribose 1-diphosphate <=> orotidine 5'-phosphate + diphosphate
Metals and ions: Ca2+ (not activating); Co2+ (not activating); Mg2+ (requirement); Mg2+ (mechanism); Mn2+ (activation); Mn2+ (mechanism)
Inhibitors (-): Co2+ (inhibits Mg2+-activation)
Specific activity: 40 µmol/min/mg
Storage: -76°C, at least 6 months

Reyes, P.; Sandquist, R.B. Purification of orotate phosphoribosyltransferase and orotidylate decarboxylase by affinity chromatography on Sepharose dye derivatives (1978), Anal. Biochem., 88, 522-531.
Organisms: Saccharomyces cerevisiae
Substrates and products: orotate + 5-phospho-alpha-D-ribose 1-diphosphate -> orotidine 5'-phosphate + diphosphate
Specific activity: 17 µmol/min/mg
Localisation: soluble
Temperature optimum: 37 °C (assay at)
Purification: partial, affinity chromatography on Blue-Dextran- or Cibacron Blue F3GA-Sepharose

Victor, J.; Greenberg, L.B.; Sloan, D.L. Studies of the kinetic mechanism of orotate phosphoribosyltransferase from yeast (1979), J. Biol. Chem., 254, 2647-2655.
Organisms: Saccharomyces cerevisiae
Protein: Budweiser brand
Reaction and mechanism: orotidine 5'-phosphate + diphosphate = orotate + 5-phospho-alpha-D-ribose 1-diphosphate (mechanism is bi bi ping pong)
Substrates and products: 5-fluoroorotate + phosphoribose diphosphate -> 5-fluoroorotidine 5'-phosphate + diphosphate; orotate + 5-phospho-alpha-D-ribose 1-diphosphate <=> orotidine 5'-phosphate + diphosphate (catalyzes stereospecific formation of beta-glycosidic bond between orotate and ribose 5'-phosphate portion of phospho-ribose diphosphate); orotate + 5-phospho-alpha-D-ribose 1-diphosphate <=> orotidine 5'-phosphate + diphosphate (predominant species of phosphoribose diphosphate: metal ion complex); orotate + 5-phospho-alpha-D-ribose 1-diphosphate <=> orotidine 5'-phosphate + diphosphate (high specificity for orotate)
Metals and ions: Mg2+ (requirement)
Inhibitors (-): 5-phospho-alpha-D-ribose 1-diphosphate (phosphorolysis, product inhibition, kinetics); anthranilate (weak); arabinose 5-phosphate (at higher concentrations); diphosphate (product inhibition, kinetics); erythrose 4-phosphate (at higher concentrations); fructose 1-phosphate (at higher concentrations); fructose 6-phosphate (at higher concentrations); nicotinate (weak); Orotate (phosphorolysis, product inhibition, kinetics); orotidylate (product inhibition, kinetics); phosphate (at higher concentrations); ribose 5-phosphate (at higher concentrations)
Ki: 0.01 mM for orotydilate; 0.042 mM for 5-phospho-alpha-D-ribose 1-diphosphate; 0.063 mM for Orotate; 0.131 mM for diphosphate
KM: kinetic study; 0.008-0.0083 mM for orotidine 5'-phosphate (phosphorolysis); 0.027-0.0275 mM for Orotate; 0.03-0.035 mM for Orotate; 0.038-0.04 mM for 5-phospho-alpha-D-ribose 1-diphosphate; 0.096 mM for diphosphate (phosphorolysis)
Specific activity: 45 µmol/min/mg (in the absence of added OMP-decarboxylase, EC 4.1.1.23); 65 µmol/min/mg (in the presence of added OMP-decarboxylase, EC 4.1.1.23)
Subunits: dimer (2 * 20000, SDS-PAGE)
Molecular weight: 20000 Da (2 * 20000, SDS-PAGE); 40000 Da (gel filtration)
Temperature optimum: 25 °C (assay at)

Shimosaka, M.; Fukuda, Y.; Murata, K.; Kimura, A. Purification and properties of orotate phosphoribosyltransferases from Escherichia coli K-12, and its derivative purine-sensitive mutant (1985), J. Biochem., 98, 1689-1697.
Organisms: Escherichia coli
Protein: K-12, overproducing strains C-600(pNE24) (wild-type) and its purine-sensitive mutant PS100(pNE31), both harbouring hybrid multi-copy plasmids
Natural substrates and products: orotate + 5-phospho-alpha-D-ribose 1-diphosphate -> orotidine 5'-phosphate + diphosphate (involved in de novo synthesis of pyrimidine nucleotides)
Substrates and products: orotate + 5-phospho-alpha-D-ribose 1-diphosphate <=> orotidine 5'-phosphate + diphosphate (reverse reaction: tri-, tetrapoly- or trimetaphosphate can replace diphosphate with 29%, 70% or 78% efficiency)
Metals and ions: Ba2+ (slight activation); Ca2+ (activation, 34% as effective as Mn2+ or Mg2+); Co2+ (slight activation); Mg2+ (requirement); Mn2+ (can replace Mg2+); Mn2+ (activation)
Inhibitors (-): adenine (not inhibitory); adenosine (not inhibitory); ADP (not inhibitory); AMP (not inhibitory); ATP (not inhibitory); HgCl2 (slight inhibition of mutant, not wild-type); iodoacetamide (slight inhibition of mutant, not wild-type); NEM (slight inhibition of mutant, not wild-type); PCMB (reversible by DTT); UTP (not inhibitory); Zn2+
KM: 0.0031-0.0036 mM for orotidine 5'-phosphate (wild-type); 0.013 mM for diphosphate (wild-type); 0.03 mM for orotidine 5'-monophosphate; 0.03-0.035 mM for Orotate (wild-type); 0.038-0.04 mM for 5-phospho-alpha-D-ribose 1-diphosphate (wild-type); 0.22-0.25 mM for diphosphate; 0.36 mM for 5-phospho-alpha-D-ribose 1-diphosphate (mutant); 0.44 mM for Orotate (mutant)
Specific activity: 0.41 µmol/min/mg (mutant); 15.2 µmol/min/mg (wild-type)
Subunits: dimer (2 * 23500, SDS-PAGE)
Molecular weight: 23500 Da (2 * 23500, SDS-PAGE); 47000 Da (K-12, gel filtration)
pH optimum: 8.5 (mutant); 9.5 (wild-type)
pH range: 7.2-9.5 (about half-maximal activity at pH 7.2 and 9.5, mutant); 8.5-10.5 (about half-maximal activity at pH 8.5 and about 70% of maximal activity at pH 10.5, wild-type)
Purification: OMP-agarose affinity chromatography

Dodin, G. A rapid purification by affinity chromatography of orotate phosphoribosyltransferase from Escherichia coli K-12 (1981), FEBS Lett., 134, 20-24.
Organisms: Escherichia coli
Specific activity: 27 µmol/min/mg
Localisation: soluble
Subunits: dimer (2 * 22000, SDS-PAGE)
Molecular weight: 22000 Da (2 * 22000, SDS-PAGE)
Temperature optimum: 20 °C (assay at)
Storage: -25°C, in 50% v/v glycerol, 0.1 mM DTT, about 35% loss of activity within 40 days

Rathod, P.K.; Reyes, P. Orotidylate-metabolizing enzymes of the human malarial parasite, Plasmodium falciparum, differ from host cell enzymes (1983), J. Biol. Chem., 258, 2852-2855.
Organisms: Homo sapiens, Plasmodium falciparum, Plasmodium falciparum FCB
Protein: FCB strain [Plasmodium falciparum, Plasmodium falciparum FCB]
Natural substrates and products: orotate + 5-phospho-alpha-D-ribose 1-diphosphate -> orotidine 5'-phosphate + diphosphate (final steps in biosynthesis of UMP) [Homo sapiens, Plasmodium falciparum, Plasmodium falciparum FCB]
Substrates and products: enzyme from mammals is a bifunctional polypeptide, it also catalyzes the reaction listed as EC 4.1.1.23 [Homo sapiens]; orotate + 5-phospho-alpha-D-ribose 1-diphosphate -> orotidine 5'-phosphate + diphosphate [Plasmodium falciparum, Plasmodium falciparum FCB]
Inhibitors (-): no inhibition by SH-group reagents [Homo sapiens, Plasmodium falciparum]; PCMB (0.01 mM, complete inhibition) [Homo sapiens]
Localisation: soluble [Homo sapiens, Plasmodium falciparum]
Source tissue: erythrocyte [Homo sapiens]
Storage: 4°C, t1/2: 1.5 days [Plasmodium falciparum]
Names used: enzyme from mammals is a bifunctional polypeptide, it also catalyzes the reaction listed as EC 4.1.1.23 [Homo sapiens]

Bhatia, M.B.; Vinitsky, A.; Grubmeyer, C. Kinetic mechanism of orotate phosphoribosyltransferase from Salmonella typhimurium (1990), Biochemistry, 29, 10480-10487.
Organisms: Salmonella enterica subsp. enterica serovar Typhimurium
Protein: structural gene pyrE cloned and overexpressed via multi-copy plasmid in Escherichia coli strain MB13
Reaction and mechanism: orotidine 5'-phosphate + diphosphate = orotate + 5-phospho-alpha-D-ribose 1-diphosphate (mechanism)
Natural substrates and products: orotate + 5-phospho-alpha-D-ribose 1-diphosphate -> orotidine 5'-phosphate + diphosphate (involved in de novo synthesis of pyrimidine nucleotides)
Inhibitors (-): 5-phospho-alpha-D-ribose 1-diphosphate (phosphorolysis, product inhibition, kinetics); diphosphate (product inhibition, kinetics); Orotate (phosphorolysis, product inhibition, kinetics); orotidylate (product inhibition, kinetics)
KM: 0.0031-0.0036 mM for orotidine 5'-phosphate; 0.044 mM for 5-phospho-alpha-D-ribose 1-diphosphate
Specific activity: 95.7 µmol/min/mg
Subunits: dimer (2 * 23000, SDS-PAGE)
Molecular weight: 23000 Da (2 * 23000, SDS-PAGE)
Temperature optimum: 30 °C (assay at)
Cloning: structural gene pyrE, subcloned from a genomic library in pBR328(pAV002), transduced into pyr-auxotroph Salmonella typhimurium strain SA2434 with phage P22, finally cloned to and expressed in overproducing strain Escherichia coli MB13

Scapin, G.; Sacchettini, J.C.; Dessen, A.; Bhatia, M.; Grubmeyer, C. Primary structure and crystallization of orotate phosphoribosyltransferase from Salmonella typhimurium (1993), J. Mol. Biol., 230, 1304-1308.
Organisms: Salmonella enterica subsp. enterica serovar Typhimurium
Natural substrates and products: orotate + 5-phospho-alpha-D-ribose 1-diphosphate -> orotidine 5'-phosphate + diphosphate (nucleotide-forming step in pyrimidine biosynthesis)

Ashihara, H. Orotate Phosphoribosyltransferase and orotidine-5'-monophosphate decarboxylase of black gram (phaseolus mungo) seedlings (1978), Z. Pflanzenphysiol., 87, 225-241.
Organisms: Vigna mungo
Protein: black gram
Substrates and products: enzyme from mammals is a bifunctional polypeptide, it also catalyzes the reaction listed as EC 4.1.1.23; orotate + 5-phospho-alpha-D-ribose 1-diphosphate <=> orotidine 5'-phosphate + diphosphate
Metals and ions: Mg2+ (requirement)
Activators (+): dithiothreitol (stimulating)
Inhibitors (-): EDTA; UDP; UMP; xanthosine-5'-phosphate
KM: 0.0016 mM for 5-phospho-alpha-D-ribose 1-diphosphate; 0.0045 mM for Orotate
Localisation: cytosol; soluble
Source tissue: seedling
pH optimum: 8
pH range: 7.2-9.2 (about half-maximal activity at pH 7.2 and about 70% of maximal activity at pH 9.2)
Temperature optimum: 30 °C (assay at)
Purification: partial, not separable from EC 4.1.1.23
Names used: enzyme from mammals is a bifunctional polypeptide, it also catalyzes the reaction listed as EC 4.1.1.23

Ozturk, D.H.; Dorfman, R.H.; Scapin, G.; Sacchettini, J.C.; Grubmeyer, C. Structure and Function of Salmonella typhimurium Orotate Phosphoribosyltransferase: Protein Complementation Reveals Shared Active Sites (1995), Biochemistry, 34, 10764-10770.
Organisms: Salmonella enterica subsp. enterica serovar Typhimurium
Variants: D125N (active site of enzyme requires D125 of one subunit and K103 of second subunit); K103A (active site of enzyme requires D125 of one subunit and K103 of second subunit); point mutations for negative complementation of enzyme activity
Subunits: active site of enzyme requires D125 of one subunit and K103 of second subunit

Javaid, Z.Z.; el Kouni, M.H.; Iltzsch, M.H. Pyrimidine nucleobase ligands of orotate phosphoribosyltransferase from Toxoplasma gondii (1999), Biochem. Pharmacol., 58, 1457-1466.
Organisms: Toxoplasma gondii
Substrates and products: orotate + 5-phospho-alpha-D-ribose 1-diphosphate -> orotidine 5'-phosphate + diphosphate
Inhibitors (-): 1-deazaorotic acid; 5-azaorotic acid; structural features of pyrimidine nucleobase inhibitors; Uracil
Ki: 0.00047 mM for 1-deazaorotic acid; 0.0021 mM for 5-azaorotic acid

Tao, W.; Grubmeyer, C.; Blanchard, J.S. Transition state structure of Salmonella typhimurium orotate phosphoribosyltransferase (1996), Biochemistry, 35, 14-21.
Organisms: Salmonella enterica subsp. enterica serovar Typhimurium
Reaction and mechanism: orotidine 5'-phosphate + diphosphate = orotate + 5-phospho-alpha-D-ribose 1-diphosphate (mechanism)

Hamana, H.; Shinozawa, T. Effects of C-terminal deletion on the activity and thermostability of orotate phosphoribosyltransferase from Thermus thermophilus (1999), J. Biochem., 125, 109-114.
Organisms: Thermus thermophilus
Substrates and products: orotate + 5-phospho-alpha-D-ribose 1-diphosphate -> orotidine 5'-phosphate + diphosphate
KM: 0.025 mM for Orotate; 0.034 mM for 5-phospho-alpha-D-ribose 1-diphosphate
Variants: deletion of 1-5 C-terminal amino acids, activities reduced to 22%-75% of wild type activity
Temperature optimum: 80 °C
Thermal stability: 90 °C (20 min, 70% of activity remaining)

Bunnak, J.; Hamana, H.; Ogino, Y.; Saheki, T.; Yamagishi, A.; Oshima, T.; Date, T.; Shinozawa, T. Orotate phosphoribosyltransferase from Thermus thermophilus: Overexpression in Escherichia coli, purification and characterization (1995), J. Biochem., 118, 1261-1267.
Organisms: Thermus thermophilus
Protein: recombinant enzyme
Substrates and products: orotate + 5-phospho-alpha-D-ribose 1-diphosphate -> orotidine 5'-phosphate + diphosphate
KM: 0.075 mM for Orotate
Specific activity: 300 µmol/min/mg
Subunits: x * 2000, SDS-PAGE
pH optimum: 9
Temperature optimum: 75-80 °C
Purification: recombinant enzyme

Krungkrai, J.; Wutipraditkul, N.; Prapunwattana, P.; Krungkrai, S.R.; Rochanakij, S. A nonradioactive high-performance liquid chromatographic microassay for uridine 5'-monophosphate synthase, orotate phosphoribosyltransferase, and orotidine 5'-monophosphate decarboxylase (2001), Anal. Biochem., 299, 162-168.
Organisms: Homo sapiens, Mus musculus
KM: HPLC microassay [Mus musculus, Homo sapiens]
Source tissue: erythrocyte [Mus musculus, Homo sapiens]

Bayles, D.O.; Fennington, G.J., Jr.; Hughes, T.A. Sequence and phylogenetic analysis of the Rhizobium leguminosarum biovar trifolii pyrE gene, overproduction, purification and characterization of orotate phosphoribosyltransferase (1997), Gene, 195, 329-336.
Organisms: Rhizobium leguminosarum
Protein: biovar trifolium
Substrates and products: orotate + 5-phospho-alpha-D-ribose 1-diphosphate -> orotidine 5'-phosphate + diphosphate
Inhibitors (-): Orotate (above 0.4 mM)
KM: 0.0276 mM for Orotate
Specific activity: 61 µmol/min/mg
Subunits: x * 24700, SDS-PAGE, recombinant enzyme
Molecular weight: 24700 Da (x * 24700, SDS-PAGE, recombinant enzyme)
pH optimum: 10 (recombinant enzyme)
Cloning: structural gene pyrE
Purification: recombinant enzyme

Witte, J.F.; Tsou, R.; McClard, R.W. Cloning, overproduction, and purification of native and mutant recombinant yeast orotate phosphoribosyltransferase and the demonstration from magnetization inversion transfer that a proposed oxocarbocation intermediate does not have a kinetic lifetime (1999), Arch. Biochem. Biophys., 361, 106-112.
Organisms: Saccharomyces cerevisiae
Reaction and mechanism: orotidine 5'-phosphate + diphosphate = orotate + 5-phospho-alpha-D-ribose 1-diphosphate (ping pong mechanism is not operable, NMR exchange experiments)

Henriksen, A.; Aghajari, N.; Jensen, K.F.; Gajhede, M. A flexible loop at the dimer interface is a part of the active site of the adjacent monomer of Escherichia coli orotate phosphoribosyltransferase (1996), Biochemistry, 35, 3803-3809.
Organisms: Escherichia coli
Subunits: dimer homodimer, crystalline structure
Crystal structure: ligated with sulfate, homodimer

Scapin, G.; Grubmeyer, C.; Sacchettini, J.C. Crystal structure of orotate phosphoribosyltransferase (1994), Biochemistry, 33, 1287-1294.
Organisms: Salmonella enterica subsp. enterica serovar Typhimurium
Subunits: dimer (homodimer, with catalytically important residues from one subunit available for the other, crystalline structure)
Crystal structure: complexed with orotidine monophosphate, homodimer, with catalytically important residues from one subunit available for the other

Krungkrai, S.R.; Prapunwattana, P.; Horii, T.; Krungkrai, J. Orotate phosphoribosyltransferase and orotidine 5'-monophosphate decarboxylase exist as multienzyme complex in human malaria parasite Plasmodium falciparum (2004), Biochem. Biophys. Res. Commun., 318, 1012-1018.
Organisms: Plasmodium falciparum
Protein: multienzyme complex together with orotidine 5-monophosphate decarboxylase
Substrates and products: orotate + 5-phospho-alpha-D-ribose 1-diphosphate -> orotidine 5'-phosphate + diphosphate
KM: 0.0056 mM for Orotate (37°C, pH 8.0); 10.01 mM for 5-phospho-alpha-D-ribose 1-diphosphate (37°C, pH 8.0)
kcat: 5.4 s-1 for Orotate (37 °C, pH 8.0)
Specific activity: 4.32 µmol/min/mg (37 °C, pH 8.0)
Subunits: N-terminal amino acid analysis; tetramer (2 * 32000, enzyme subunit, + 2 * 38000, orotidine 5-monophosphate decarboxylase subunit, SDS-PAGE)
Molecular weight: 32000 Da (2 * 32000, enzyme subunit, + 2 * 38000, orotidine 5-monophosphate decarboxylase subunit, SDS-PAGE); 38000 Da (2 * 32000, enzyme subunit, + 2 * 38000, orotidine 5-monophosphate decarboxylase subunit, SDS-PAGE); 140000 Da (gel filtration)
Purification: from in vitro cultivation of organism

Krungkrai, S.R.; DelFraino, B.J.; Smiley, J.A.; Prapunwattana, P.; Mitamura, T.; Horii, T.; Krungkrai, J. A novel enzyme complex of orotate phosphoribosyltransferase and orotidine 5'-monophosphate decarboxylase in human malaria parasite Plasmodium falciparum: physical association, kinetics, and inhibition characterization (2005), Biochemistry, 44, 1643-1652.
Organisms: Plasmodium falciparum
Protein: ompdc (Q8T6J6)
Substrates and products: orotate + 5-phospho-alpha-D-ribose 1-diphosphate -> orotidine 5'-phosphate + diphosphate
KM: 0.0045 mM for Orotate (37 °C, pH 8.0, mixture of recombinant enzyme subunits); 0.0056 mM for Orotate (37 °C, pH 8.0, native enzyme complex); 0.0113 mM for 5-phospho-alpha-D-ribose 1-diphosphate (37 °C, pH 8.0, native enzyme complex); 0.0164 mM for 5-phospho-alpha-D-ribose 1-diphosphate (37 °C, pH 8.0, mixture of recombinant enzyme subunits); 0.0182 mM for Orotate (37 °C, pH 8.0, recombinant monofunctional enzyme); 0.0286 mM for 5-phospho-alpha-D-ribose 1-diphosphate (37 °C, pH 8.0, recombinant monofunctional enzyme)
kcat: 4.2 s-1 for Orotate (37 °C, pH 8.0, recombinant monofunctional enzyme); 6 s-1 for Orotate (37 °C, pH 8.0, mixture of recombinant enzyme subunits); 10.8 s-1 for Orotate (37 °C, pH 8.0, native enzyme complex)
Subunits: dimer (2 * 32000, SDS-PAGE, recombinant enzyme); tetramer (2 * 32000, enzyme subunit, + 2 * 38000, orotidine 5-monophosphate decarboxylase subunit, SDS-PAGE, native enzyme)
Molecular weight: 32000 Da (2 * 32000, enzyme subunit, + 2 * 38000, orotidine 5-monophosphate decarboxylase subunit, SDS-PAGE, native enzyme); 32000 Da (2 * 32000, SDS-PAGE, recombinant enzyme); 38000 Da (2 * 32000, enzyme subunit, + 2 * 38000, orotidine 5-monophosphate decarboxylase subunit, SDS-PAGE, native enzyme); 67000 Da (gel filtration, recombinant enzyme); 140000 Da (gel filtration and SDS-PAGE of native enzyme crosslinked with dimethyl suberimidate)
pH range: 6-8 (recombinant monofunctional enzyme)
Stability: native enzyme complex, stable for at least 6 months at -20°C or -80°C in 50 mM Hepes, pH 7.4, 300 mM NaCl, 5 mM dithiothreitol, 20% glycerol. At 4°C, loss of 50% of activity within 4 weeks.; recombinant enzyme dimer, stable for at least 3 months at -20°C or -80°C in 50 mM Hepes, pH 7.4, 5 mM dithiothreitol, 20% glycerol. In absence of dithiothreitol and glycerol, loss of 50% of activity during overnight storage at 4°C.

Takeno, S.; Sakuradani, E.; Murata, S.; Inohara-Ochiai, M.; Kawashima, H.; Ashikari, T.; Shimizu, S. Cloning and sequencing of the ura3 and ura5 genes, and isolation and characterization of uracil auxotrophs of the fungus Mortierella alpina 1S-4 (2004), Biosci. Biotechnol. Biochem., 68, 277-285.
Organisms: Mortierella alpina, Mortierella alpina 1S-4
Variants: G133D (no enzymic activity) [Mortierella alpina]
Names used: ura5 [Mortierella alpina]

Mizutani, Y.; Wada, H.; Fukushima, M.; Yoshida, O.; Nakanishi, H.; Li, Y.N.; Miki, T. Prognostic significance of orotate phosphoribosyltransferase activity in bladder carcinoma (2004), Cancer, 100, 723-731.
Organisms: Homo sapiens
Protein: patients with bladder carcinoma
Source tissue: bladder
Application: medicine (enzyme activity is 7.5fold enhanced in bladder carcinoma compared to normal. Bladder carcinoma subtypes show distinct levels of enzyme activity and there is positive association between the activity levels of enzyme and thymidylate synthase/thymidine kinase. Enzyme activity in bladder carcinoma cells also correlates positively with their sensitivity to 5-fluorouracil)

Sakamoto, K.; Sugimoto, Y.; Miyadera, K.; Oka, T.; Fukushima, M. Preparation of anti-orotate phosphoribosyltransferase antibody and its application to immunochemical detection in human tumor cells (2005), Int. J. Mol. Med., 16, 245-249.
Organisms: Homo sapiens
Application: medicine (immunochemical detection of tumoral enzyme expression by antibody, method for predicting the clinical response to 5-fluorouracil-based chemotherapy)

Krungkrai, S.R.; Aoki, S.; Palacpac, N.M.; Sato, D.; Mitamura, T.; Krungkrai, J.; Horii, T. Human malaria parasite orotate phosphoribosyltransferase: functional expression, characterization of kinetic reaction mechanism and inhibition profile (2004), Mol. Biochem. Parasitol., 134, 245-255.
Organisms: Plasmodium falciparum
Protein: oprt (Q8N0R1)
Reaction and mechanism: orotidine 5'-phosphate + diphosphate = orotate + 5-phospho-alpha-D-ribose 1-diphosphate (random sequential kinetic mechanism)
Substrates and products: 5-fluoroorotate + 5-phospho-alpha-D-ribose 1-diphosphate -> ?; orotate + 5-phospho-alpha-D-ribose 1-diphosphate <=> orotidine 5'-phosphate + diphosphate
Inhibitors (-): 5-aminoorotate (50% inhibition at 0.01 mM); 5-bromoorotate; 5-Fluoroorotate (50% inhibition at 2-10 nM); 5-fluorouracil (50% inhibition at 0.005-0.01 mM); 5-iodoorotate; 5-Methylorotate (50% inhibition at 0.001 mM); 5-phospho-alpha-D-ribose 1-diphosphate (product inhibition, competitive to diphosphate, competitive to orotidine 5'-phosphate); diphosphate (product inhibition, noncompetitive to orotate, competitive to 5-phospho-alpha-D-ribose 1-diphosphate); Orotate (product inhibition, noncompetitive to diphosphate, competitive to orotidine 5'-phosphate); orotidine 5'-phosphate (product inhibition, competitive to 5-phospho-alpha-D-ribose 1-diphosphate, competitive to orotate); pyrazofurin (50% inhibition at 0.006-0.024 mM); Uracil
Ki: 0.0075 mM for Orotate (pH 8.0, 37°C, cosubstrate orotidine 5'-phosphate); 0.0153 mM for 5-iodoorotate (pH 8.0, 37°C); 0.0157 mM for orotidine 5'-phosphate (pH 8.0, 37°C, cosubstrate 5-phospho-alpha-D-ribose 1-diphosphate); 0.0213 mM for Orotate (pH 8.0, 37°C, cosubstrate diphosphate); 0.0214 mM for 5-Methylorotate (pH 8.0, 37°C); 0.0241 mM for orotidine 5'-phosphate (pH 8.0, 37°C, cosubstrate orotate); 0.0423 mM for 5-phospho-alpha-D-ribose 1-diphosphate (pH 8.0, 37°C, cosubstrate diphosphate); 0.0482 mM for 5-bromoorotate (pH 8.0, 37°C); 0.0561 mM for 5-fluorouracil (pH 8.0, 37°C); 0.0705 mM for pyrazofurin (pH 8.0, 37°C); 0.0797 mM for diphosphate (pH 8.0, 37°C, cosubstrate orotate); 0.0954 mM for 5-Fluoroorotate (pH 8.0, 37°C); 0.1212 mM for Uracil (pH 8.0, 37°C); 0.125 mM for diphosphate (pH 8.0, 37°C, cosubstrate 5-phospho-alpha-D-ribose 1-diphosphate); 0.1501 mM for 5-phospho-alpha-D-ribose 1-diphosphate (pH 8.0, 37°C, cosubstrate orotidine 5'-phosphate)
KM: 0.0143 mM for diphosphate (pH 8.0, 37°C); 0.0182 mM for Orotate (pH 8.0, 37°C); 0.025 mM for 5-Fluoroorotate (pH 8.0, 37°C); 0.0251 mM for orotidine 5'-phosphate (pH 8.0, 37°C); 0.0282 mM for 5-phospho-alpha-D-ribose 1-diphosphate (pH 8.0, 37°C)
kcat: 1.3 s-1 for diphosphate (pH 8.0, 37°C); 2.6 s-1 for orotidine 5'-phosphate (pH 8.0, 37°C); 3 s-1 for Orotate (pH 8.0, 37°C); 3.2 s-1 for 5-phospho-alpha-D-ribose 1-diphosphate (pH 8.0, 37°C); 4 s-1 for 5-Fluoroorotate (pH 8.0, 37°C)
Subunits: dimer (2 * 33400, recombinant enzyme, SDS-PAGE, 2 * 33000, calculated)
Molecular weight: 33000 Da (2 * 33400, recombinant enzyme, SDS-PAGE, 2 * 33000, calculated); 33400 Da (2 * 33400, recombinant enzyme, SDS-PAGE, 2 * 33000, calculated); 67000 Da (gel filtration, recombinant enzyme)
pI: 7.1 (calculated)
Stability: recombinant enzyme, stable for at least 3 months at 4°C or -20°C in presence of 1 mM dithiothreitol and 10% glycerol
Purification: recombinant enzyme